Curated chemical-gene interactions, Comparative Toxicogenomics Database
Organism: Danio rerio

Effects on cell and tissue processes:
- [the compound affects larval development] which affects axis specification, in Body Regions (PMID 29094189)
- the compound affects chemosensory behavior, in Embryo, Nonmammalian (PMID 29094189)
- [the compound affects larval behavior] which affects chemosensory behavior (PMID 29094189)
- the compound affects embryo development, in Embryo, Nonmammalian (PMID 29094189)
- the compound affects larval behavior (PMID 29094189)
- [the compound affects larval behavior] which affects optomotor response (PMID 29094189)
- the compound affects larval development, in Body Regions (PMID 29094189)
- the compound affects optomotor response, in Embryo, Nonmammalian (PMID 29094189)

Compound: 1,4-anthraquinone (MeSH C416442)
